Kinetic measurements of one enzymatic reaction
Cannabis sativa: 3,5,7-trioxododecanoyl-CoA synthase (EC 2.3.1.206), OLS (B1Q2B6). Source: Characterization of olivetol synthase, a polyketide synthase putatively involved in cannabinoid biosynthetic pathway (PMID 19454282).
  - forward direction; tissue leaf; rate law Michaelis-Menten; recombinant; pH 5.5, 30 °C; kcat 0.04933 s^-1, concentration(Malonyl-CoA) 0.0002 M, Km(Hexanoyl-CoA) 6.08e-05 M, kcat/Km(Hexanoyl-CoA) 811 M^-1 s^-1
Mycobacterium tuberculosis: Acyltransferases (EC 2.3.1), pks18 (P9WPF1). Source: A new family of type III polyketide synthases in Mycobacterium tuberculosis (PMID 12941968).
  - forward direction; recombinant; pH 7.5, 30 °C; Km(Hexanoyl-CoA) 1.92e-05 M, kcat 0.0055 s^-1, concentration(Hexanoyl-CoA) 5e-07 to 0.0002 M, concentration(Malonyl-CoA) 0.0001 M, concentration(unknown compound) 0.6 mg/ml, kcat/Km(Hexanoyl-CoA) 286.4 M^-1 s^-1

Reaction: 2 Malonyl-CoA + Hexanoyl-CoA <-> 3 Coenzyme A + 2 CO2 + Hexanoyl triketide pyrone (SABIO-RK)